CD2AP-CDH3-CTNND1-NPHS1 complex
Canis lupus familiaris, CORUM

Synonyms: Nephrin-cadherin complex
Functions: single organismal cell-cell adhesion; cell-cell junction
Cell line: MDCK cells, epithelium
Purification: coimmunoprecipitation
Reference: PMID 15331416

Subunits (4):
- CTNND1 (catenin delta 1): Catenin delta 1
- CD2AP (CD2 associated protein): CD2 associated protein
- CDH3 (cadherin 3): Cadherin 3
- NPHS1 (NPHS1 adhesion molecule, nephrin): NPHS1, nephrin
